OA-6129 A (cpd31370) in ModelSEED biochemistry

formula C20H30N3O7S, charge -1, mass 457.1883; SMILES CC[C@H]1C(=O)N2C(C(=O)[O-])=C(SCCNC(=O)CCNC(=O)[C@H](O)C(C)(C)CO)C[C@H]12; InChIKey AWQOXZYWBFPMRH-HSMVNMDESA-M

KEGG C20813

Consumed in:
- O2 + 2-Oxoglutarate + OA-6129 A => CO2 + Succinate + OA-6129 B2 (rxn40466, EC 1.14.20.-)
- OA-6129 A => Pantetheine + C20821 (rxn40479)